A biochemical reaction

## Equation
Kaur-16-en-18-oic acid + [Reduced NADPH---hemoprotein reductase] + Oxygen <=> ent-7alpha-Hydroxykaur-16-en-19-oic acid + [Oxidized NADPH---hemoprotein reductase] + H2O

## Compounds
  H2O (C00001, H2O)
  Oxygen (C00007, O2)
  [Reduced NADPH---hemoprotein reductase] (C03024)
  [Oxidized NADPH---hemoprotein reductase] (C03161)
  Kaur-16-en-18-oic acid (C11874, C20H30O2)
  ent-7alpha-Hydroxykaur-16-en-19-oic acid (C11875, C20H30O3)

## Substrate-product pairs
  Kaur-16-en-18-oic acid / ent-7alpha-Hydroxykaur-16-en-19-oic acid (RC01218)

## Pathways
  Diterpenoid biosynthesis (map00904)
  Metabolic pathways (map01100)
  Biosynthesis of secondary metabolites (map01110)

## Modules
  Gibberellin A12 biosynthesis, plants, GAPP => GA12 (M00927)
  Gibberellin A1 biosynthesis, GGPP => GA1 (M00929)

Name of this reaction: ent-kaur-16-en-19-oate,[reduced NADPH---hemoprotein reductase]:oxygen oxidoreductase (hydroxylating)
KEGG reaction R06294

## Enzymes
  ent-kaurenoic acid monooxygenase (EC 1.14.14.107)

## Orthologs
  ent-kaurenoic acid monooxygenase (KAO, CYP88A, K04123): Arabidopsis CYP88A3, KAO2
  cytochrome P450 monooxygenase 1 (P450I, CYP68A, K12917)

## Comment
  the first step of three-step reaction (see R10067, R06294+R06295+R06297)

## Cross-references
  RHEA: 19244
